Mfn2 (mitofusin 2)
Rattus norvegicus, PhosphoSitePlus regulatory sites

Protein type: Cell cycle regulation; Cytoskeletal; EC 3.6.5.-; Hydrolase; Membrane protein, integral; Membrane protein, multi-pass; Mitochondrial
UniProt: Q8R500

Modified sites with a known effect (1):
- S442 phosphorylation: AEEIRRLsVLVDEYQ | process: cell cycle regulation; autophagy, induced; apoptosis, inhibited; cell growth, altered | note: induces mitophagy | PMID 20303493; 36682578
